MNXR178518: RXN0-6707.c

Reaction: guanosine 3',5'-bis(diphosphate) + EG10230-MONOMER = CPLX0-8070
Not balanced or not checked.
Compounds:
- guanosine 3',5'-bis(diphosphate) (MNXM1189; chebi:77828), C10H12N5O17P4, charge -5, SMILES NC1=NC2=C(N=CN2[C@@H]2O[C@H](COP(=O)([O-])OP(=O)([O-])O)[C@@H](OP(=O)([O-])OP(=O)([O-])[O-])[C@H]2O)C(=O)N1
- EG10230-MONOMER (MNXM511670; seedM:cpd29216)
- CPLX0-8070 (MNXM507188; seedM:cpd29179)

The same reaction in each source database:
- ModelSEED rxn28783 (RXN0-6707.c): Guanosine 3',5'-bis(diphosphate) + EG10230-MONOMER = CPLX0-8070
